Regulated entity: ERCC2
Type: protein
Organism: Homo sapiens
Identifier: P18074
Protein name: General transcription and DNA repair factor IIH helicase subunit XPD

Curated causal relations that act on it:
- ERCC5 (DNA excision repair protein ERCC-5) stabilizes ERCC2 by binding.
  Evidence (PMID 20840796; Homo sapiens; Regulation of binding): The NER protein XPG was also found to associate with the TFIIH complex by interacting directly with XPD stabilizing the interaction between TFIIH and the CAK-XPD complex